Organism: Bos taurus
Type: enzyme
General function: Involved in zinc ion binding
Specific function: Involved in the pre-mRNA splicing process. May play a role as regulator of AR transcriptional activity; may increase AR transcriptional activity.

Associated metabolites
Zinc

Protein: Protein BUD31 homolog (gene BUD31, UniProt Q2NKU3, BMDBP02391)